Reaction: 7alpha,12alpha-Dihydroxy-3-oxochol-4-enoate <-> H2O + 12alpha-Hydroxy-3-oxochola-4,6-dienoate (SABIO-RK)
KEGG Reaction: R07318
MetaNetX Reaction: MNXR149865

Clostridium scindens: bile-acid 7alpha-dehydratase (EC 4.2.1.106), baiE (P19412). Source: Expression and characterization of a C24 bile acid 7 alpha-dehydratase from Eubacterium sp. strain VPI 12708 in Escherichia coli (PMID 8808760).
  - 7alpha,12alpha-Dihydroxy-3-oxochol-4-enoate => H2O + 12alpha-Hydroxy-3-oxochola-4,6-dienoate; rate law Michaelis-Menten; recombinant; pH 7.5, 37 °C; Vmax 0.008 mol s^-1 g^-1, Km(7alpha,12alpha-Dihydroxy-3-oxochol-4-enoate) 0.00016 M